Drug group: Vortioxetine
KEGG drug group DG00965

[Class]
Neuropsychiatric agent
DG01483  5-HT1A-receptor agonist
Gastrointestinal agent
DG01489  5-HT3-receptor antagonist
Metabolizing enzyme substrate
DG01638  CYP2A6 substrate
DG02919  CYP2B6 substrate
DG02918  CYP2C8 substrate
DG01642  CYP2C9 substrate
DG01639  CYP2C19 substrate
DG01644  CYP2D6 substrate
DG01633  CYP3A/CYP3A4 substrate
DG02913  CYP3A4 substrate
DG02925  CYP3A5 substrate

[Members]
D10184  Vortioxetine (USAN)
D10185  Vortioxetine hydrobromide (JAN/USAN)  <JP/US>
D12544  Vortioxetine hemihydrobromide (USAN)

[Comment]
ATC code: N06AX26
